Causal activity model. Organism: Mus musculus.

1. activity of Naglu [mutant phenotype: PMID 26607664]
   is causally upstream of or within retina development in camera-type eye [mutant phenotype: PMID 26607664]
2. activity of Naglu [mutant phenotype: PMID 26607664]
   is causally upstream of or within neuroinflammatory response [mutant phenotype: PMID 26607664]
3. activity of Naglu [mutant phenotype: PMID 26607664]
   is causally upstream of or within lysosome organization [mutant phenotype: PMID 26607664]
4. activity of Naglu [mutant phenotype: PMID 26607664]
   is causally upstream of or within determination of adult lifespan [mutant phenotype: PMID 26607664]
5. activity of Naglu [mutant phenotype: PMID 26607664]
   is causally upstream of or within autophagy [mutant phenotype: PMID 26607664]
6. activity of Naglu [mutant phenotype: PMID 26607664]
   is causally upstream of or within adult behavior [mutant phenotype: PMID 26607664]
7. activity of Naglu [mutant phenotype: PMID 26607664]
   is causally upstream of or within gene expression [mutant phenotype: PMID 26607664]
8. activity of Naglu [mutant phenotype: PMID 26607664]
   is causally upstream of or within response to disaccharide [mutant phenotype: PMID 26607664]
9. activity of Naglu [mutant phenotype: PMID 26607664]
   is causally upstream of or within astrocyte activation [mutant phenotype: PMID 26607664]

Gene products: Naglu

Model: Naglu mouse PMID:29916295